EC 2.7.8.32: 3-O-alpha-D-mannopyranosyl-alpha-D-mannopyranose xylosylphosphotransferase

Reaction catalysed:
- 3-alpha-D-mannopyranosyl-alpha-D-mannopyranose + UDP-alpha-D-xylose = 3-O-(6-O-alpha-D-xylosylphospho-alpha-D-mannopyranosyl)-alpha-D-mannopyranose + UMP + H(+)
Other names: XPT1
Comments:
- The enzyme is specific for mannose as an acceptor but is flexible as to the structural context of the mannosyl disaccharide.
Class: Transferases (EC 2.-.-.-) > Transferring phosphorus-containing groups (EC 2.7.-.-) > Transferases for other substituted phosphate groups (EC 2.7.8.-)
Rhea reactions: 3-alpha-D-mannopyranosyl-alpha-D-mannopyranose + UDP-alpha-D-xylose = 3-O-(6-O-alpha-D-xylosylphospho-alpha-D-mannopyranosyl)-alpha-D-mannopyranose + UMP + H(+) (RHEA:28262)
Cofactors recorded on its proteins: Mn(2+) (4)

Swiss-Prot proteins (4 in 4 organisms):
- Cryptococcus deneoformans (strain B-3501A) (Cryptococcus neoformans var. neoformans serotype D): XPT1 (F5HID8)
- Cryptococcus deneoformans (strain JEC21 / ATCC MYA-565) (Cryptococcus neoformans var. neoformans serotype D): XPT1 (Q5KA65)
- Cryptococcus gattii serotype B (strain WM276 / ATCC MYA-4071) (Filobasidiella gattii) (Cryptococcus bacillisporus): XPT1 (E6RCE9)
- Cryptococcus neoformans (Filobasidiella neoformans): XPT1 (D0U690)
